DDIT4-mediated regulation of MHC-I and immune checkpoints in tumor cells
A review of the participation of DDIT4 in the tumor immune microenvironment through inhibiting PI3K-Akt/mTOR pathway. Yunshu Jiao, et al. Front Oncol. 2025;15(NA). PMC12399382, F3

DDIT4-mediated regulation of MHC-I and immune checkpoints in tumor cells. DDIT4 inhibits the PI3K-Akt/mTOR pathway to activate autophagy in tumor cells, leading to MHC-I degradation and PD-L1 modulation through autophagic degradation, HDAC2-mediated nuclear translocation, and STAT3 transcriptional activation. These mechanisms collectively regulate cytotoxic T cell activity in the tumor immune microenvironment

Text mining of the figure suggests these Homo sapiens genes: HIP1R, HDAC2, STAT3, MTOR, DDIT4
